Organism: Homo sapiens

Complexes listed under this subunit:
1. [this subunit] x2 [PDB; PDB:7vtp, PDB:7zgu, PDB:8ert, PDB:7pzc, PDB:9dh3, PDB:8swk, PDB:7pzd, PDB:8swf]

Subunit: NLRP3